ERV15 (SGD:S000000414)
Organism: Saccharomyces cerevisiae S288C
Type: Gene Ontology causal activity model

Annotated activities:
- ERV15 has no recorded molecular function [no data found: GO_REF:0000015]
- ERV15 acts in endoplasmic reticulum to Golgi vesicle-mediated transport [genetic interaction: PMID 17298976]
Other statements:
- ERV15 (located in COPII-coated ER to Golgi transport vesicle) [genetic interaction: PMID 17298976]
- ERV15 (located in endoplasmic reticulum) [high throughput direct assay: PMID 26928762]